MNXR108179: ATP:[pyruvate dehydrogenase (lipoamide)] phosphotransferase

Reaction: H(+) (MNXM1) + ATP (MNXM3) + [Pyruvate dehydrogenase (acetyl-transferring)] (MNXM96103) = ADP (MNXM40333) + [Pyruvate dehydrogenase (acetyl-transferring)] phosphate (MNXM92072)
Mass and charge balanced.
EC numbers: 2.7.11.2 ([pyruvate dehydrogenase (acetyl-transferring)] kinase)

The same reaction in each source database:
- KEGG R03449 (ATP:[pyruvate dehydrogenase (lipoamide)] phosphotransferase): ATP + [Pyruvate dehydrogenase (acetyl-transferring)] <=> ADP + [Pyruvate dehydrogenase (acetyl-transferring)] phosphate
- ModelSEED rxn06383 (ATP:[pyruvate dehydrogenase (lipoamide)] phosphotransferase; R03449): ATP + [Pyruvate dehydrogenase (acetyl-transferring)] = ADP + H+ + [Pyruvate dehydrogenase (acetyl-transferring)] phosphate
